Pathway figure: The Interplay between Protein L-Isoaspartyl Methyltransferase Activity and Insulin-Like Signaling to Extend Lifespan in Caenorhabditis elegans
Paper: The Interplay between Protein L-Isoaspartyl Methyltransferase Activity and Insulin-Like Signaling to Extend Lifespan in Caenorhabditis elegans . Shilpi Khare, et al. PLoS One. 2011;6(6):e20850. PMC3113807, F5
Candidate Homo sapiens genes, from OCR of the figure and alias matching: AKT1, SGK1, AKT2, PCM1, PDK1

Caption: Upon binding of the insulin-like ligand to the DAF-2 receptor, the AGE-1 kinase is activated and phosphorylates membrane-bound phosphatidylinositol-4,5-bisphosphate (PIP2 ), leading to the formation of phosphatidylinositiol-3,4,5-trisphosphate (PIP3) and recruitment of kinases PDK-1 and AKT-1/AKT-2/SGK-1 complex to the membrane. PDK-1 subsequently phosphorylates and activates the AKT/SGK complex, leading to further phosphorylation and inactivation of the FoxO transcription factor DAF-16. In the absence of phosphorylation, DAF-16 enters the nucleus to induce transcription of genes implicated in stress resistance and longevity. Our results indicate that overexpression of the protein repair enzyme PCM-1 leads to down-regulation of the insulin-like signaling pathway and subsequent activation of DAF-16, leading to increased transcription of longevity genes. Our results also show that, although absence of PCM-1 activity leads to increased accumulation of protein damage, its overexpression might not decrease the level of isoaspartyl-containing proteins beyond wild-type levels. This suggests that PCM-1 might control lifespan in C. elegans through a regulatory signaling function rather than through its role in bulk protein repair.
